Kinetic measurements of one enzymatic reaction
Bacillus cereus: peptidoglycan-N-acetylglucosamine deacetylase (EC 3.5.1.104).
  forward direction; rate law Michaelis-Menten; recombinant; pH 8, 37 °C; Km(Tri-N-acetylchitotriose) 0.0022 M, kcat/Km(Tri-N-acetylchitotriose) 1.04e+04 M^-1 s^-1, Vmax 0.0008333 mol s^-1 g^-1
Bacillus cereus: peptidoglycan-N-acetylglucosamine deacetylase (EC 3.5.1.104), BC_1960 (Q81EK9). Source: Peptidoglycan N-acetylglucosamine deacetylases from Bacillus cereus, highly conserved proteins in Bacillus anthracis (PMID 15961396).
  forward direction; rate law Michaelis-Menten; recombinant; pH 6, 50 °C; Vmax 0.00051 mol s^-1 g^-1, kcat/Km(Tri-N-acetylchitotriose) 6300 M^-1 s^-1, Km(Tri-N-acetylchitotriose) 0.00246 M
Thermococcus kodakaraensis: N,N'-diacetylchitobiose non-reducing end deacetylase (EC 3.5.1.136), dac (Q6F4N1). Source: Concerted action of diacetylchitobiose deacetylase and exo-beta-D-glucosaminidase in a novel chitinolytic pathway in the hyperthermophilic archaeon Thermococcus kodakaraensis KOD1 (PMID 15136574).
  forward direction; rate law Michaelis-Menten; recombinant; pH 8.5, 75 °C; Vmax 0.0002217 ± 4.167e-05 mol s^-1 g^-1, concentration(Tri-N-acetylchitotriose) 0.00125 to 0.04 M, kcat/Km(Tri-N-acetylchitotriose) 68.4 M^-1 s^-1, Km(Tri-N-acetylchitotriose) 0.098 ± 0.024 M

Reaction: H2O + Tri-N-acetylchitotriose <-> Acetate + Di-N-acetylchitotriose (SABIO-RK)